Organism: Neurospora crassa (strain ATCC 24698 / 74-OR23-1A / CBS 708.71 / DSM 1257 / FGSC 987)

Sub-pathway: 3-carboxy-cis,cis-muconate from 3-carboxy-2,5-dihydro-5-oxofuran-2-acetate
Step 1 of 1: Carboxy-cis,cis-muconate cyclase, gene NCU04071, UniProt P38677, EC 5.5.1.5
  3-carboxy-2,5-dihydro-5-oxofuran-2-acetate = 3-carboxy-cis,cis-muconate [RHEA:14977]

Pathway: beta-ketoadipate pathway (aromatic compound metabolism) in Neurospora crassa (strain ATCC 24698 / 74-OR23-1A / CBS 708.71 / DSM 1257 / FGSC 987).
